Pathway figure: DEGs under S-deficiency, in O
Paper: Transcriptional and metabolic profiling of sulfur starvation response in two monocots. Ivan Zenzen, et al. BMC Plant Biol. 2024;24(NA). PMC11003109, F5
Candidate Homo sapiens genes, from OCR of the figure and alias matching: ALG1, CLEC10A, MGLL, DECR1, PLK3

Caption: Pathway analysis of DEGs under S-deficiency, in O. sativa and S. viridis. A S-methylmethionine cycle and Met degradation II were the most significantly altered pathways in the up-regulated DEGs in both species (complete list in Supplemental Table 4). Up-regulated genes are shown in magenta. B Regulation by S-deficiency of HMT-1 and HMT-2 genes from the S-methylmethionine cycle pathway and MGL from Met degradation II in O. sativa and S. viridis, (log2 fold change) separately in shoots (S), and roots (R). C The pathway oxygenic photosynthesis was significantly down-regulated specifically in S. viridis, where 8 genes were down-regulated (in blue). D The pathway glycolysis II was significantly altered only in S. viridis, where 5 genes were down-regulated (in blue). Pathways were downloaded from https://plantcyc.org
